Tetrahydrofolate interconversion in Leptospira interrogans serogroup Icterohaemorrhagiae serovar copenhageni (strain Fiocruz L1-130)

Class: One-carbon metabolism

Member: Bifunctional protein FolD, gene folD (LIC_12026), UniProt Q72QT3, EC 1.5.1.5, 3.5.4.9
  (6R)-5,10-methylene-5,6,7,8-tetrahydrofolate + NADP(+) = (6R)-5,10-methenyltetrahydrofolate + NADPH [RHEA:22812]
  (6R)-5,10-methenyltetrahydrofolate + H2O = (6R)-10-formyltetrahydrofolate + H(+) [RHEA:23700]
  Function: Catalyzes the oxidation of 5,10-methylenetetrahydrofolate to 5,10-methenyltetrahydrofolate and then the hydrolysis of 5,10-methenyltetrahydrofolate to 10-formyltetrahydrofolate.
  Evidence for the pathway: by sequence model
Member: Serine hydroxymethyltransferase, gene glyA (LIC_12335), UniProt Q72PY2, EC 2.1.2.1
  (6R)-5,10-methylene-5,6,7,8-tetrahydrofolate + glycine + H2O = (6S)-5,6,7,8-tetrahydrofolate + L-serine [RHEA:15481]
  Cofactors: pyridoxal 5'-phosphate
  Location: Cytoplasm
  Evidence for the pathway: by sequence model
